Organism: Pseudomonas aeruginosa PAO1
Location: Cytoplasmic Membrane
General function: transmembrane transport, transport
Specific function: transporter activity

Gene Ontology:
Component: integral component of membrane; membrane
Function: transporter activity
Process: transmembrane transport; transport

Protein: probable major facilitator superfamily (MFS) transporter probable MFS transporter (PA5030); also called ynfM